Pathway: methylglyoxal degradation
Organism: Yersinia pestis bv. Antiqua (strain Nepal516)

Class: Secondary metabolite metabolism

Sub-pathway: (R)-lactate from methylglyoxal
Step 2 of 2: Hydroxyacylglutathione hydrolase, gene gloB (YPN_2919), UniProt Q1CFI4, EC 3.1.2.6
  an S-(2-hydroxyacyl)glutathione + H2O = a 2-hydroxy carboxylate + glutathione + H(+) [RHEA:21864]
  Cofactors: Zn(2+)
  Evidence for the pathway: by sequence model
